Relations of Homo sapiens LINC01338 in Comparative Toxicogenomics Database, through Pathway Commons

LINC01338 is affected by rotenone [PMID 29955902].